# S1P4 receptor
Class: G protein-coupled receptor
Family: Lysophospholipid (S1P) receptors
Genes: human S1PR4; mouse S1pr4; rat S1pr4

Ligands:
Endogenous: sphingosine 1-phosphate (agonist; pIC50 6.1-7.0; human; PMID 12270137, 11967257)
Endogenous: sphingosine 1-phosphate (agonist; pEC50 7.1; mouse; PMID 14732717)
Endogenous: sphingosine 1-phosphate (agonist; pEC50 7.2-8.1; human; PMID 12270137, 17114004, 14732717)
Approved drug: etrasimod (agonist; pEC50 6.8; human; PMID 12110609, 25516790)
Approved drug: ozanimod (agonist; pEC50 5.1; human; PMID 26990079)
Approved drug: ponesimod (agonist, partial agonist; pIC50 5.7; human; PMID 20446681)
Approved drug: siponimod (agonist; pEC50 6.1; human; PMID 24125884)
AFD(R) (agonist; pEC50 8.3-8.4; human; PMID 11967257, 14732717)
ASP4058 (agonist; pEC50 5.6; human; PMID 25347187)
AUY954 (agonist, selective; pEC50 5.0-6.0; mouse; PMID 17114004)
CYM-50308 (agonist, selective; pEC50 7.2; human; PMID 21982495)
SLB736 (agonist, selective; human; PMID 34890841)
VPC03090-P (agonist, full agonist; pEC50 7.8; human; PMID 21632869)
VPC03090-P (agonist, full agonist; pKd 7.8; human; PMID 21632869)
compound 26 [PMID: 16190743] (agonist, selective; pIC50 7.2; human; PMID 16190743)
compound 43 [PMID: 26751273] (agonist; pEC50 4.4; human; PMID 26751273)
compound 5c [PMID: 27894870] (agonist, selective; pEC50 6.7; human; PMID 27894870)
compound 5c [PMID: 27894870] (agonist, selective; pEC50 6.8; human; PMID 27894870)
dihydrosphingosine 1-phosphate (agonist; pIC50 8.0; human; PMID 12270137)
fingolimod-phosphate (agonist; pEC50 6.6-9.2; human; PMID 17114004, 11967257, 14732717, 14747617, 25347187)
fingolimod-phosphate (agonist; pEC50 7.2; mouse; PMID 17898319, 11967257)
mocravimod-phosphate (agonist; pEC50 8.0; mouse; PMID 17898319)
phytosphingosine 1-phosphate (agonist; pIC50 8.8; human; PMID 12270137)
CYM-50358 (antagonist, selective; pIC50 7.6; human; PMID 21570287, 23913862)

Rank order of potency: sphingosine 1-phosphate > dihydrosphingosine 1-phosphate (Human)
Rank order of potency: sphingosine 1-phosphate > dihydrosphingosine 1-phosphate (Mouse)
Rank order of potency: sphingosine 1-phosphate > dihydrosphingosine 1-phosphate (None)